# beta-D-fructofuranosyl-alpha-D-mannopyranoside-6F-phosphate phosphohydrolase
KEGG reaction R08982

## Equation
beta-D-Fructofuranosyl-alpha-D-mannopyranoside 6F-phosphate + H2O <=> beta-D-Fructofuranosyl-alpha-D-mannopyranoside + Orthophosphate

## Compounds
H2O (C00001, H2O)
Orthophosphate (C00009, H3PO4)
beta-D-Fructofuranosyl-alpha-D-mannopyranoside 6F-phosphate (C18050, C12H23O14P)
beta-D-Fructofuranosyl-alpha-D-mannopyranoside (C18068, C12H22O11)

## Substrate-product pairs
beta-D-Fructofuranosyl-alpha-D-mannopyranoside 6F-phosphate / beta-D-Fructofuranosyl-alpha-D-mannopyranoside (RC00017)

## Enzymes
mannosylfructose-phosphate phosphatase (EC 3.1.3.79)

## Orthologs
mannosylfructose-6-phosphate phosphatase (mfppA, K13086)

## Cross-references
RHEA: 26022
